Regulated entity: AKT3
Type: protein
Organism: Homo sapiens
Identifier: Q9Y243
Protein name: RAC-gamma serine/threonine-protein kinase

Curated causal relations that act on it:
1. GFs (stimulus) up-regulates the activity of AKT3 (indirect).
  Evidence (PMID 23300340; Homo sapiens): Akt normally resides in the cytosol under serum-starved conditions, but translocates to the plasma membrane where it is subsequently phosphorylated and activated in response to growth factor treatment. Phosphorylation of Akt at Thr308 by phosphoinositide-dependent kinase-1 (PDK1) and at Ser473 by mammalian target of rapamycin (mTOR) complex 2 (mTORC2) is required for full Akt activation
2. FAM107A (Actin-associated protein FAM107A) up-regulates AKT3 by binding.
  Evidence (PMID 10983986; Homo sapiens, T-lymphocyte, leukemia cell): Full-length tcl1 and its isoforms bind to akt / in in vitro kinase assays using gsk-3_ as a substrate, we found that the presence of any of the tcl1 family proteins (tcl1, mtcp1, or tcl1b) as gst fusion proteins significantly enhanced akt-induced gsk-3_ phosphorylation
3. MTCP1 (Protein p13 MTCP-1) up-regulates AKT3 by binding.
  Evidence (PMID 10983986; Homo sapiens, T-lymphocyte, leukemia cell): Full-length tcl1 and its isoforms bind to akt / in in vitro kinase assays using gsk-3_ as a substrate, we found that the presence of any of the tcl1 family proteins (tcl1, mtcp1, or tcl1b) as gst fusion proteins significantly enhanced akt-induced gsk-3_ phosphorylation
4. TCL1A (T-cell leukemia/lymphoma protein 1A) up-regulates AKT3 by binding.
  Evidence (PMID 10983986; Homo sapiens): Full-length tcl1 and its isoforms bind to akt / in in vitro kinase assays using gsk-3_ as a substrate, we found that the presence of any of the tcl1 family proteins (tcl1, mtcp1, or tcl1b) as gst fusion proteins significantly enhanced akt-induced gsk-3_ phosphorylation
5. PIP3 (small molecule) up-regulates AKT3 by chemical activation.
  Evidence (PMID 21779497; Homo sapiens): When active, pi3k converts phosphatidylinositol (4,5)-bisphosphate (pip2) into phosphatidylinositol (3,4,5)-trisphosphate (pip3). Pip3, in turn, binds the pleckstrin homology (ph) domain of akt/pkb, stimulating its kinase activity, resulting in the phosphorylation of a host of other proteins that affect cell growth, cell cycle entry, and cell survival.
6. PDPK1 (3-phosphoinositide-dependent protein kinase 1) up-regulates AKT3 by phosphorylation at Thr305 (TDAATMKtFCGTPEY).
  Evidence (PMID 9512493; Homo sapiens, muscle, skeletal muscle, myotube): The activation of pkbbeta and pkbgamma by pdk1 was accompanied by the phosphorylation of the residues equivalent to thr308 in pkbalpha, namely thr309 (pkbbeta) and thr305 (pkbgamma)
7. PRKCZ (Protein kinase C zeta type) up-regulates the activity of AKT3 by phosphorylation at Ser472 (RPHFPQFsYSASGRE), Thr305 (TDAATMKtFCGTPEY).
  Evidence (PMID 12162751; Chlorocebus aethiops, COS-1 cell): Full activation of the PKB enzyme requires phosphorylation of a threonine in the activation
  Evidence (PMID 9512493; Homo sapiens, HEK-293 cell): The activation of PKBbeta and PKBgamma by PDK1 was accompanied by the phosphorylation of the residues equivalent to Thr308 in PKBalpha, namely Thr309 (PKBbeta) and Thr305 (PKBgamma). PKBgamma which had been activated by PDK1 possessed a substrate specificity identical with that of PKBalpha and PKBbeta towards a range of peptides. The activation of PKBgamma and its phosphorylation at Thr305 was triggered by insulin-like growth factor-1 in 293 cells.
8. FHIT (Bis(5'-adenosyl)-triphosphatase) down-regulates AKT3 (indirect).
  Evidence (PMID 16407838; Homo sapiens, lung cancer cell): Fhit inhibited activity of akt, a key effector in the phosphatidylinositol 3-oh kinase (pi3k) pathway;loss of endogenous fhit expression caused increased akt activity in vitro and in vivo, and overexpression of constitutively active akt inhibited fhit-induced apoptosis
9. 3-[1-[[4-(7-phenyl-3H-imidazo[4,5-g]quinoxalin-6-yl)phenyl]methyl]-4-piperidinyl]-1H-benzimidazol-2-one (chemical) down-regulates the activity of AKT3 by chemical inhibition.
  Evidence (PMID 25309440): Different agents were used to inhibit either the PI3K/Akt or MEK/ERK pathways. The PI3K inhibitor, LY294002, and the Akt inhibitor, Akt inhibitor VIII, were used to inhibit the PI3K/Akt pathway.
10. GSK690693 (chemical) down-regulates AKT3 by chemical inhibition.
  Evidence (Other; Homo sapiens; Selleck)
11. MK-2206 (chemical) down-regulates AKT3 by chemical inhibition.
  Evidence (PMID 21841310; Homo sapiens, skin cancer cell): Treatment with the pi3k inhibitor ly294002 or the akt inhibitor mk2206 diminished s473 phosphorylation.
12. ACP1 (Low molecular weight phosphotyrosine protein phosphatase) down-regulates the activity of AKT3 by dephosphorylation at Ser472 (RPHFPQFsYSASGRE).
  Evidence (PMID 17353188; Mus musculus): Reduction in the levels of both LMW-PTP isoforms in vitro and in vivo increased tyrosine phosphorylation of IR and AktSer473 and increased IRS-1- and IRS-2-associated PI3-K activities in both liver and fat. Activated PI3-K stimulates Akt (or protein kinase B) that in turn phosphorylates and inactivates glycogen synthase kinase-3
13. PHLPP1 (PH domain leucine-rich repeat-containing protein phosphatase 1) down-regulates the activity of AKT3 by dephosphorylation at Ser472 (RPHFPQFsYSASGRE).
  Evidence (PMID 19261608; Homo sapiens, chronic myeloid leukemia cell): The Abl kinase inhibitors and depletion of Bcr-Abl induced the expression of PHLPP1 and PHLPP2, which dephosphorylated Ser-473 on Akt1, -2, and -3, resulting in inhibited proliferation of CML cells. Thus, Bcr-Abl represses the expression of PHLPP1 and PHLPP2 and continuously activates Akt1, -2, and -3 via phosphorylation on Ser-473, resulting in the proliferation of CML cells.
14. PHLPP2 (PH domain leucine-rich repeat-containing protein phosphatase 2) down-regulates the activity of AKT3 by dephosphorylation at Ser472 (RPHFPQFsYSASGRE).
  Evidence (PMID 19261608; Homo sapiens, chronic myeloid leukemia cell): The Abl kinase inhibitors and depletion of Bcr-Abl induced the expression of PHLPP1 and PHLPP2, which dephosphorylated Ser-473 on Akt1, -2, and -3, resulting in inhibited proliferation of CML cells. Thus, Bcr-Abl represses the expression of PHLPP1 and PHLPP2 and continuously activates Akt1, -2, and -3 via phosphorylation on Ser-473, resulting in the proliferation of CML cells.
  Evidence (PMID 17386267; Homo sapiens): Knockdown studies reveal that PHLPP1 specifically modulates the phosphorylation of HDM2 and GSK-3alpha through Akt2, whereas PHLPP2 specifically modulates the phosphorylation of p27 through Akt3
15. PPP2CA (Serine/threonine-protein phosphatase 2A catalytic subunit alpha isoform) down-regulates the activity of AKT3 by dephosphorylation at Ser472 (RPHFPQFsYSASGRE), Thr305 (TDAATMKtFCGTPEY).
  Evidence (PMID 15367694; Mus musculus): Protein phosphatase 2A negatively regulates insulin's metabolic signaling pathway by inhibiting Akt (protein kinase B) activity in 3T3-L1 adipocytes
  Evidence (PMID 18160256; Homo sapiens): Overexpression of BTBD10 increased phosphorylation levels of Akts at both Thr(308) and Ser(473) while the reduction of the endogenous BTBD10 level resulted in a decrease in the phosphorylation levels of Akts. In vitro analysis indicated that BTBD10 bound to protein phosphatase 2A (PP2A) and inhibited dephosphorylation of Akts by PP2A.
16. PPP2CB (Serine/threonine-protein phosphatase 2A catalytic subunit beta isoform) down-regulates the activity of AKT3 by dephosphorylation at Ser474 (HFPQFSYsASGRE), Thr309 (TMKTFCGtPEYLAPE), Thr305 (TDAATMKtFCGTPEY), Ser472 (RPHFPQFsYSASGRE).
  Evidence (PMID 18160256; Homo sapiens): Overexpression of BTBD10 increased phosphorylation levels of Akts at both Thr(308) and Ser(473) while the reduction of the endogenous BTBD10 level resulted in a decrease in the phosphorylation levels of Akts. In vitro analysis indicated that BTBD10 bound to protein phosphatase 2A (PP2A) and inhibited dephosphorylation of Akts by PP2A.